Organism: Bacillus cereus (strain ZK / E33L)

Sub-pathway: L-seryl-tRNA(Sec) from L-serine and tRNA(Sec)
Step 1 of 1: Serine--tRNA ligase, gene serS (BCE33L0013), UniProt Q63HF6, EC 6.1.1.11
  tRNA(Ser) + L-serine + ATP = L-seryl-tRNA(Ser) + AMP + diphosphate + H(+) [RHEA:12292]
  tRNA(Sec) + L-serine + ATP = L-seryl-tRNA(Sec) + AMP + diphosphate + H(+) [RHEA:42580]
  Location: Cytoplasm
  Function: Catalyzes the attachment of serine to tRNA(Ser). Is also able to aminoacylate tRNA(Sec) with serine, to form the misacylated tRNA L-seryl-tRNA(Sec), which will be further converted into selenocysteinyl-tRNA(Sec).
  Evidence for the pathway: by sequence model

Pathway: selenocysteinyl-tRNA(Sec) biosynthesis (aminoacyl-trna biosynthesis) in Bacillus cereus (strain ZK / E33L).
